trichostatin A (part 2 of 20)
Homo sapiens, Comparative Toxicogenomics Database, MeSH C012589

- ABHD13, ACTN3, ADA, ADAM22, AFDN-DT, AGBL3, AIG1, AJUBA, ALAD, ANKMY2, ANKRD12, ANKRD50, AP4S1, APC, ARB2A, ARFGAP3, ARHGAP19, ARL4C, ASPM, ATAD2, ATAD5, ATF2, ATOSB, BAIAP2-DT, BBIP1, BCOR, BEND5, BEX2, BLACAT1, BLCAP, BLVRA, C12orf60, C15orf61, MISO1, C3orf38, C5orf24, CAMK1D, CAMK4, CCDC177, CCDC18, CCDC181, CCDC186, CCDC88A, CCND2, CDC7, CDK14, CDK19, CDK8, CENPQ, CENPU, CEP112, CEP350, CEP57, CEP89, CFAP91, CFL2, CGRRF1, CHRDL1, CHRNA5, CKB, CLCN3, CNTNAP3P2, CNTRL, COPS8, CPAP, CPD, CPSF2, CPT1B, CREBZF, CREM, CROT, CSNK2A2, CSRNP3, CSRP2, CTBS, CTPS2, CUL4B, CUX1, CYFIP2, DACH1, DCAF16, DCK, DDAH1, DDB2, DDR1, DDX3X, DEPDC1, DESI2, DGKQ, DHX9, DIPK1A, DNAJC3-DT, DPM3, DTNBP1, DUSP6, DYNC1LI1, ECT2, EHBP1, EIF3J-DT, ENY2, EPC2, ERCC6L2, ERO1B, ERRFI1, ETFRF1, EWSR1, FAM107A, ZBED11, ZBED8, FAM226B, RUMY1, FANCM, FBXO5, FGF14-AS2, FIG4, FMC1, FMNL2, FOXG1, FSBP, FSD1L, FUBP1, FUT8, FUT8-AS1, FZD8, G3BP1, G3BP2, GABPA, GEN1, GHRH, GK5, GNB5, GNG10, GOLGA8A, GPR27, GPRASP2, GRIA1, GRIK3, GSPT2, GTF2IRD2, GUSBP4, GYG2, H1-2, H2AC19, H2BW4P, HAUS6, HEATR1, HECTD1, HERPUD2, HFM1, HINT3 (PMID 26272509)
- HSBP1, HTATSF1, HYMAI, IGF2BP3, IGFBP3, IGFBP5, ILDR2, ING4, INTS6-AS1, IPO9, IRAK1BP1, IST1, JKAMP, ANOS1, KAT7, KBTBD2, KCNS3, KDM6A, KIF18A, KIF21A, KIZ, KLHL2, KLHL23, KLHL7, KNL1, KPNA5, L3MBTL1, LARS1, LATS2, LCA5, LDLRAD3, LINC00467, LINC00515, LINC00664, LINC00847, LINC02210, LLGL1, LNPK, LPAR1, LRRC34, LRRTM4, LSM8, LUZP1, LYRM2, MACF1, MAGEL2, MAN2A1, MAP9, MAPK10, MBD5, MBIP, MCM3AP-AS1, MEIOC, METTL21A, MFHAS1, MICU3, MIDN, MIR124-2HG, MIS18BP1, MKRN1, MND1, MPHOSPH9, MRPL50, MSANTD3, MSL3, MST1L, MTM1, MTURN, MXRA7, NAA16, NADK2, ASPNAT, NCAPD2, NDC80, NEURL1B, NFYB, NIN, NKAIN3, NKIRAS1, NLGN3, NNT-AS1, NOVA2, NR1D2, NR2C1, NR2C2, NR2F1-AS1, NRXN3, NUAK2, NUCB2, NUDCD1, NUDT12, NUDT5, NUP58, OPRK1, ORAI2, OSBPL8, OTUD4, OVOS2P, PALLD, PALS1, PAN3-AS1, PAPOLA, PARP8, PAXIP1-DT, PCDHB7, PCGF3, PDE7A, PDS5A, PEX2, PGAP1, PGRMC2, PHF13, PHF3, PHYH, PKIA, PLCXD2, PLEKHA1, PLEKHG4B, PM20D2, PMEL, PNCK, PPP2R2B, PRDM2, PRORSD1P, PRR14L, PRRC2C, PRRT2, PTAR1, PTGR2, PTGR3, PTPN12, PTPRD, PTPRS, PURPL, PWWP3A, PXYLP1, RAB33B, RAB3B, RABEP1, RAD21, RASD1, RASSF10, RASSF2, RASSF8-AS1, RAVER2, RBM12B, RBM18, RBM25, RBM34, RBM4 (PMID 26272509)
- RCN2, RFK, RFX7, RFXAP, RLN2, RNF157-AS1, RNPC3, RPRD2, RPS20, RPS6KA6, RSF1, RTKN2, RUFY3, SAMTOR, SAT2, SBNO1, SCRN3, SEC62, SELENOM, SELENOT, SEPTIN10, SERGEF, SERINC5, SESN3, SETBP1, SETD2, SF3B1, SH3D19, SH3RF1, SIX3-AS1, SKIC3, SKIDA1, SKIL, SLC25A21-AS1, SLC25A29, SLC25A36, SLC2A12, SLC38A4, SMC5, SMCO4, SNHG10, SNHG14, SNX16, SOCS5, SOCS6, SOX21-AS1, SOX2-OT, SOX4, SPA17, SPAG5, SPATA7, SPON1, SPOP, SPRED1, SPRY2, SREK1IP1, SSBP2, SUGP2, SUPT16H, SUSD6, SUZ12, SVIP, TAB2, TADA1, TARS3, TBC1D8, TBL1X, TCF4, TCF7L2, TFDP2, THAP1, THAP6, THYN1, TIA1, TIGD2, TJP3, TK2, TLCD5, TMEM178A, TMEM209, TMEM237, TMEM35B, TMPO, TMPO-AS1, TMTC3, TP53TG1, TPM1, TPM4, TPST2, TRAF3IP2-AS1, TRMT1L, TSC22D1, TSPAN12, TSPAN13, TTBK2, TTC28-AS1, TTC32, TTK, TUT4, TYRO3, UBE2E2, UBE2I, UBE2J1, UBE2W, UHMK1, UMAD1, UPP1, USP34, USP42, VEZT, VOPP1, VPS37A, VPS37D, WDFY3-AS2, WDHD1, WDR37, WDR76, WNT7B, YEATS4, ZBED6, ZBTB46, ZEB1-AS1, ZFP30, ZFP37, ZFP69B, ZFYVE16, ZKSCAN5, ZMYM6, ZNF22, ZNF226, ZNF254, ZNF415, ZNF43, ZNF439, ZNF564, ZNF567, ZNF569, ZNF655, ZNF658B, ZNF711, ZNF718, ZNF776 (PMID 26272509)
- APOL2, BMPR1B, CELSR1, CFLAR, DOT1L, EEF1A1, EXOG, GALNT3, GUCY1A2, HNMT, HR, IGF1R, ITPK1, ITSN2, MAU2, NUP88, OGT, PBRM1, PLCB1, RAI1, RIF1, SEPHS1, SLC19A1, SMARCB1, SPMAP2, STAG1, TACSTD2, TMEM259, TRIB3, TTC27, UBXN8, USP22, VAV2, ZNF460 (PMID 28542535)
- ADARB1, AHNAK2, ALDOA, ASGR1, CDKN1C, DIP2C, FADS2, GCAT, HIPK2, IRF2BPL, KALRN, KCTD7, KDM6B, LINC01128, LRP8, MOXD1, MVK, PCDHB6, PDE7B, SCD, SEMA3F, TLE1, ZDHHC8BP, ZMIZ1 (PMID 27188386)
- ABCG1, ADGRF5, ANGPTL1, BEAN1, CHODL, CXCL14, DLX6, EMCN, GABRR1, LINC00645, LONRF2, MAP1LC3C, PAX9, PI15, PTGFR, RAPGEF5, SCN7A, SGCD, SLC27A3, TCERG1L, TRIL (PMID 26705709)
- BCL2, BRCA1, BRCA2, CCNB2, CCND1, CCNT2, CDC20, CDK6, CHEK1, CHEK2, CKS1B, DDX11, GTSE1, MAD2L1, MCM2, MCM4, MCM5, MKI67, RAD51, RBBP8 (PMID 23770000)
- ABL1, AURKA, AURKB, CAD, CCNB1, CDC25B, CDK1, CDK4, CDKN2A, CTPS1, EIF4G2, INCENP, KPNB1, MCM3, RAC1, RAN, RCC2, TP53, TPX2 (PMID 19606018)
- EFNA5, ENAH, FZD3, GLI3, HDAC4, HDAC9, KAT2B, LRP6, MAPK8, OTX2, PAX6, PRKACB, PTCH1, RGMA, SHROOM3, SP8, ZIC2 (PMID 22723015)
- AP5S1, CDK5R1, GPR183, SRSF4, TRIM8 (PMID 33770205)
- ERCC1, ERCC4, FN1 (PMID 22228707)
- ABCC2, ABCC3 (PMID 10691972)
- ERG, KLK3 (PMID 19805354)
- BIRC5 (PMID 18718068)
- CCNA1 (PMID 17698632)
- CDH11 (PMID 18025290)
- ESR1 (PMID 17891453)
- KDM4A (PMID 15927959)
- MBP (PMID 22927334)
- MIR106B (PMID 26559563)
- MYC (PMID 12414619)
- NQO1 (PMID 21319187)
- PTGS2 (PMID 16010430)
- TFF1 (PMID 22476901)
- TYMS (PMID 17172411)

Trichostatin A affects the expression of mRNA:
- ABCA7, ABHD17A, ABHD17B, ABHD2, ABRAXAS1, ACADSB, ACBD7, ACER3, ACO1, ACSL3, ADARB1, ADAT2, ADIPOR2, ADNP, ADPGK, ADRB2, AEBP2, AEN, AGFG2, AGRN, AHR, AHSA2P, AIP, AK8, ALAD, ALAS1, ALG10, ALG6, ALS2, ANAPC13, ANG, ANKRD12, ANKRD13A, ANKRD18A, ANKRD18B, ANKRD27, ANKRD35, ANP32B, AP1S3, AP5S1, APBB3, APLF, APLP2, ARFGAP2, ARHGAP11A, ARHGAP26, ARHGEF12, ARHGEF39, ARID1A, ARID1B, ARID2, ARL13B, ARL3, ARL4D, ARL5B, ARL6IP1, ARMC9, ARSK, ASF1B, ATAD2B, ATF5, ATG101, ATG2A, ATOSA, ATP6AP2, ATP6V0D1, ATP6V1A, ATP6V1B2, ATP6V1C1, ATP6V1D, ATP8A1, ATXN2L, ATXN7L2, AURKA, AZIN2, BAIAP2, BAIAP3, BBS12, BBS7, BBS9, BCAS4, BCL2L1, BCL2L12, BCL6, BHLHE40, BID, BIRC3, BLTP1, BMF, BMI1, BMP6, BORCS7, BPHL, BRIX1, BRMS1, BSG, BTF3L4, BTG2, BTN2A2, BTRC, BUD31, HDIP1, CACNB3, CACYBP, CADM4, CALCOCO1, CALCOCO2, CAMSAP3, CAPRIN1, CARHSP1, CASD1, CASP9, CASTOR1, CASTOR2, CBFB, CBX2, CBX6, CCDC12, CCDC126, CCDC148, CCDC149, CCDC157, CCDC22, CCDC82, CCNA2, CCNG1, CCNG2, CCNJ, CCNYL1, CCS, CD58, CDC42EP2, CDC6, CDC7, CDH15, CDK10, CDK7, CDKL5, CDON, CDV3, CENPB, CENPI, CEP19, CEP55, CEP68, CEP76, CETN2, CFAP184, CFAP210, CHAC1 (PMID 28542535)
- CHD1L, CHD2, CHKA, CHMP1B, CHP1, CHRAC1, CHRM4, CLDND1, CLEC16A, CLIC4, CLIP2, CLMN, CLPP, CLPX, CNN1, CNNM2, CNOT2, CNOT9, CNTF, COA7, COIL, COL1A1, COMMD6, COTL1, COX6B2, CPEB4, CPSF2, CPT1C, CREM, CRISPLD2, CRY1, CRY2, CSE1L, CSK, CSNK1D, CSRNP2, CSTB, CTBP1, CTDSP1, CTSV, CTTNBP2NL, CUL1, CUL5, CUTC, CUX1, CYTH3, DAAM1, DAXX, DBF4, DCTD, DCTN6, DDN, DDX17, DDX23, DEF6, DEK, DENND10, DENND2C, DEPDC1, DHX15, DHX30, DIDO1, DIS3, DIXDC1, DLG5, DLX1, DMXL1, DNAAF2, DNAAF3, DNAAF5, DNAJB11, DNAJB12, DNAJC11, DNAJC16, DNAJC17, DNAJC2, DNAJC7, DNLZ, DNM3, DPF1, DPM1, DRC9, DTWD1, DUS3L, DUSP4, DUSP5, DYNLT3, DYRK1A, E2F3, E2F8, EBAG9, ECE1, ECPAS, EEF1AKMT3, EEPD1, EFCAB3, EFNA1, EFNA3, EFR3A, EGR2, EHBP1, EIF2S2, EIF3A, EIF4A3, EIF4E, EIF5A2, ELOF1, ELP6, EML6, ENO1, ENO2, EP300, EPC2, EPG5, EPHB2, ERBB3, ERBIN, ERCC6L2, ERGIC2, ERI1, ERMAP, ESAM, ETV3, ETV5, EVI5, EWSR1, EXOC8, EXOSC10, EXOSC2, EXOSC8, F11R, FAM117A, SIRAL1, FAM120AOS, FAM227A, FAM241A, FAM53C, FAM89B, FAM91A1, FANCM, FASTKD2, FBXL18, FBXO16, FBXO3, FBXO33, FBXO4, FBXO44, FBXO48, FBXW7, FEM1A (PMID 28542535)
- FERMT1, FGD6, FGFR1OP2, FHIP1B, FKBP1B, FLACC1, FLNB, FMNL2, FOXO4, FRS2, FSAF1, FSCN1, FXN, FYN, GABARAPL2, GABPA, GABPB1, GADD45B, GAPVD1, GAR1, GARRE1, GATAD1, GCA, GCDH, GCLM, GDE1, GDF11, GEMIN4, GGT7, GINS3, GIPR, GK, GLS, GMPR, GNAI2, GNAI3, GNAZ, GNG7, GOLGA8O, GOLM2, GPC2, GPD2, GPR146, GPR155, GPS2, GPSM2, GRAMD1C, GRHL1, GSDMB, GSKIP, GSN, GTF2I, GTF3C1, GTF3C2, GTPBP6, H1-10, H2AC25, H2AX, H2BC11, H2BC26, HABP4, HAGH, HCFC1, HDAC3, HDGF, HDGFL2, HECTD1, HECTD3, HECTD4, HELZ2, HERC1, HERC5, HESX1, HIP1, HIPK3, HMBS, HMGB2, HMGCR, HMMR, HMOX1, HNRNPA3, HNRNPAB, HNRNPD, HNRNPH3, HNRNPK, HNRNPL, HNRNPU, HSDL2, HSP90B1, HSPA1B, HSPA2, HSPA5, HYCC1, HYCC2, IDH3A, IDI1, IER5, IFI30, IFI6, IFIT1, IFNGR2, IFT20, IFT52, IFT57, IFT80, IGF2R, IL6R, ING1, ING5, INIP, INO80, INO80D, INPP5A, INPP5F, INPP5K, INPPL1, INSIG1, INSIG2, INTS10, KLHL27, IRF1, IRF2BP2, IRGM, ITFG2, ITGA1, ITPR1, IWS1, JADE2, JAK1, JPT1, JRK, KANK2, KANSL1, KAT7, KBTBD2, KCMF1, KDM1B, KDM3B, KDM4B, KEAP1, KIAA0930, KIAA1191, KIDINS220, KIF13B, KIF15, KIF22, KIF3A, KIF3C, KIN, KLF2 (PMID 28542535)
- KLHL15, KLHL24, KLHL25, KLHL26, KLHL28, KLHL42, KMT5B, LACTB, LANCL2, LARP1, LARP1B, LARP7, LCLAT1, LCMT1, LIG3, LLGL2, LMNA, LMNB1, LMTK3, LNX2, LPCAT3, LRFN4, LRP8, LRRC41, LSM11, LSMEM1, LSS, LTA4H, LTAP1, LTBR, LUC7L2, LUZP1, LYSET, LYSMD4, LYST, MAGT1, MAK, MAP1A, MAP1LC3B, MAP1LC3B2, MAP2, MAP2K1, MAP2K7, MAP3K13, MAP3K20, MAP3K7, MAPK14, MAPK8, MARCHF7, MATCAP2, MAZ, MBNL2, MBOAT1, MCM5, MCM7, MCOLN1, MCRS1, MDC1, MDM2, MDM4, MED20, MERTK, METRNL, METTL16, METTL18, METTL3, MFN1, MICAL2, MICALL2, MID1IP1, MITF, MKI67, MKNK2, MLKL, MLLT3, MLLT6, MLST8, MMP14, MNAT1, MOSPD2, MRM1, MRNIP, MRPL12, MRPL15, MRPL46, MRPS18B, MRPS22, MRPS5, MRTO4, MSANTD3, MSL1, MSTN, MT1G, MTA2, MTA3, MTIF2, MTRES1, MTREX, MXI1, MXRA7, MYBBP1A, MYBL1, MYC, MYCL, MYD88, MYO19, MYZAP, N4BP2, NARF, NBN, NCOA2, NCOA3, NDC1, NDFIP2, NDST1, NDUFA2, NDUFAF4, NEK2, NEU1, NFE2L2, NFKB1, NIP7, NIT1, NKIRAS1, NLE1, NMI, NOL11, NOL12, NOMO1, NONO, NOP16, NOSIP, NPAT, NPC1, NPHP1, NQO2, NR1H2, NR2F2, NR3C1, NR6A1, NRDE2, NRGN, NRIP1, NRP1, NSD1, NSMAF, NUB1, NUBP1, NUDT15, NUDT19 (PMID 28542535)
- NUP50, NUP62, NXF1, NXN, NXPH3, NXPH4, OAZ2, ODAD3, OGA, ORC4, ORMDL2, ORMDL3, OSBPL6, OSBPL8, PACSIN1, PAG1, PAGR1, PAIP2B, PAK1IP1, PALLD, PAPSS1, PAQR8, PCBD2, PCBP1, PCBP3, PCMTD1, PCNX4, PCYOX1, PCYOX1L, PDCD2, PDE4DIP, PDP1, PDPK1, PDS5A, PDS5B, PDSS1, PEDS1, PEG10, PELI1, PET117, PEX1, PEX13, PEX26, PFKFB4, PGBD1, PGGT1B, PGM2L1, PGM3, PGPEP1, PHAF1, PHF14, PHF19, PHF2, PHF23, PHF5A, PHIP, PHOSPHO1, PICALM, PIGA, PIGW, PIH1D2, PIK3CD, PIM2, PINK1, PIP4K2C, PIP4P2, PIP5K1C, PITHD1, PITPNA, PLCB4, PLD3, PLD6, PLEKHB2, PLEKHG3, PLEKHH2, PLEKHM3, PLIN5, PLK1, PLK4, PLS1, PLXNA3, PM20D2, PMF1-BGLAP, PNISR, POGK, POLB, POLD3, POLDIP3, POLR3E, POLR3GL, POR, PPIL1, PPIL6, PPM1B, PPM1J, PPP1R21, PPP1R9B, PPP2R5B, PPP4R3A, PPP5C, PPRC1, PRC1, PRDM15, PREPL, PRMT3, PRMT6, PRP4K, PSD3, PSMD7, PSMG3, PTGR3, PTPN2, PTTG1IP, PUM2, PURG, PUS1, PYM1, QRICH1, QSER1, QSOX1, QTRT2, RAB11FIP1, RAB33B, RAB8B, RAD23A, RAD23B, RAF1, RASAL2, RASSF5, RBBP5, RBBP6, RBM11, RBM22, RBM39, RBM4B, RBM5, RBM7, RCC1, RCC1L, RCC2, RCCD1, RCN2, RCOR3, RECK, REEP2, RELL1, RETREG3, REV1, RFX2, RFX7 (PMID 28542535)
- RGS19, RGS2, RHEBL1, RHNO1, RIC1, RIOK3, RIOX2, RLIM, RMC1, RMDN3, RND1, RNF11, RNF114, RNF135, RNF139, RNF14, RNF166, RNF167, RNF19B, RNF31, RNFT2, ROPN1L, RP2, RPAP3, RPL7L1, RPP38, RPP40, RPRD2, RPS23, RRAGC, RREB1, RRP1, RRP7A, RRS1, RSPH3, RTKN2, RTTN, RWDD3, RYBP, SAFB, SAMTOR, SAP130, SARS2, SAT1, SCAF1, SCAF11, SCAF8, SCD5, SCIN, SCPEP1, SDCBP, SEC61A2, SECISBP2L, SELENOS, SENP2, SENP5, SENP6, SEPTIN6, SERAC1, SERPINE2, SERPINH1, SESN2, SESN3, SETD1B, SETD3, SETD7, SETMAR, SGF29, SGTB, SH3PXD2B, SHMT1, SIRPA, SLC25A20, SLC25A25, SLC25A30, SLC25A4, SLC27A1, SLC2A3, SLC31A1, SLC38A1, SLC39A7, SLC45A1, SLC45A4, SLC60A2, SLC7A1, SLC9A6, SLU7, SMAD3, SMARCAD1, SMG1, SMG5, SMG9, SMIM15, SMPD4, SMYD5, SNAI1, SNAP23, SNAPC5, SNN, SNRNP35, SNRNP48, SNX17, SNX25, SNX29, SORT1, SPAG9, SPATA33, SPEF1, SPEF2, SPSB3, SPTSSA, SPTY2D1, SQLE, SRGAP2B, SRGAP3, SRP54, SRPRB, SRSF7, SRSF8, ST20-MTHFS, ST7, STARD10, STARD4, STARD5, STAT2, STAU1, STK17B, STK32C, STK38L, STK4, STPG4, STX12, STX7, STXBP1, STYX, SUFU, SUGP1, SUN1, SURF6, SUV39H1, SWAP70, SWI5, SWT1, SYT11, SYVN1, TADA1, TAF9B, TAOK3, TBC1D16, TCF12 (PMID 28542535)
- TDP1, TDRKH, TEAD3, TENT4B, TENT5A, TENT5C, TESK2, TEX14, TEX2, TFAP4, TFDP1, TGIF1, TGIF2, THEMIS2, THUMPD1, TIAL1, TIMM21, TIPARP, TLK1, TMCC2, TMEM14A, TMEM169, TMEM18, TMEM185B, TMEM268, CDC50A, TMEM59L, TMEM81, TMEM87A, TMEM8B, TMOD1, TMOD2, TMPO, TMPRSS9, TNFAIP8, TIPE1, TNFRSF10A, TNFRSF10B, TNFRSF11A, TNFRSF19, TNNI3, TNRC18, TNS3, TOM1L2, TOMM40L, TOPBP1, TOR1AIP2, TOX4, TPM4, TPMT, TPPP, TPST1, TRANK1, TRAPPC4, TRAPPC6B, TRIM13, TRIM27, TRIM44, TRIM52, TRIM62, TRIM8, TRIR, TRMT1, TRPV1, TSC22D1, TSPAN13, TSPYL2, TSSC4, TST, TTC21A, TTLL7, TUBA1A, TUBB4A, TUBGCP3, TXN2, TXNDC16, TXNIP, TYW3, U2AF2, UBAP2L, UBE2E3, UBE2F, UBE2H, UBE2M, UBE2Q1, UBE2R2, UBE3A, UBL4A, UBR5, UBTD1, UBTF, UBXN1, UBXN4, UCK2, UGCG, UHRF1, UNC119, UNC50, URB2, URGCP-MRPS24, USB1, USF2, USP13, USP24, USP3, USP49, USP7, UTP18, VAMP1, VCL, VCPIP1, VMP1, VPS53, VPS54, VPS72, VRK2, WDR26, WDR4, WDR43, WDR47, WEE1, WIZ, XBP1, XPO1, XPO4, XPR1, XRRA1, YARS2, YEATS4, YPEL2, YTHDF2, YWHAH, ZBED5, ZBTB1, ZBTB14, ZBTB33, ZC2HC1A, ZC3H4, ZC3H7A, ZC3H7B, ZC3HAV1, ZCCHC14, ZCCHC17, ZCCHC24, ZCCHC8, ZER1, ZFAND6, ZFAT, ZFP36L2, ZFP91 (PMID 28542535)
- ZFR, ZFX, ZFYVE1, ZMYND11, ZNF121, ZNF146, ZNF24, ZNF277, ZNF282, ZNF304, ZNF324, ZNF335, ZNF33B, ZNF367, ZNF383, ZNF562, ZNF587B, ZNF639, ZNF654, ZNF674, ZNF692, ZNF697, ZNF700, ZNF708, ZNF710, ZNF778, ZNF787, ZSCAN16, ZSCAN21, ZSCAN31, ZWILCH (PMID 28542535)
- AFF4, EPB41L5, MATR3, SCAF4, SLAIN2, SYNCRIP (PMID 26272509)
- EGR1, SP1 (PMID 18801729)
- FOXG1, SOX1 (PMID 22723015)
- JUNB, TSP1 (PMID 16505122)
- DACT3 (PMID 18538736)
- DNMT3B (PMID 18544619)
- GSTM2 (PMID 18664505)
- IKZF3 (PMID 18206652)
- TERT (PMID 16051188)

Trichostatin A results in increased expression of protein:
- ANXA2, COX5B, PRDX1, SET (PMID 19294695)
- BBC3, TP53 (PMID 25699604)
- CCNE1, CDKN1A (PMID 15179185)
- AHR (PMID 37217010)
- BAX (PMID 16010430)
- BTD (PMID 21641978)
- CCND2 (PMID 16009488)
- CDH1 (PMID 18025290)
- CDKN1B (PMID 17431121)
- CDKN2A (PMID 23770000)
- CLU (PMID 19234609)
- CST6 (PMID 19503093)
- ESR2 (PMID 18092350)
- FGF21 (PMID 22338096)
- MCL1 (PMID 32305283)
- NR4A1 (PMID 21319187)
- NRP1 (PMID 16330548)
- PDK4 (PMID 28003426)
- PTEN (PMID 17330857)
- RHOB (PMID 18047684)
- SLC25A1 (PMID 18706393)
- SLC39A6 (PMID 19887557)
- SLC5A5 (PMID 16954431)
- TGFBR2 (PMID 15647279)
- TNFRSF10B (PMID 15964798)

Trichostatin A results in decreased expression of protein:
- CLIC1, GAPDH, HNRNPA2B1, HSPA9, RPLP0, TPM3, TPM4, TPT1 (PMID 19294695)
- BCL2L1, CCNB1, MCL1 (PMID 16009488)
- CCNA2, CCND1, TP53 (PMID 15179185)
- BCL2, PTGS2 (PMID 16010430)
- BIRC5, MCM2 (PMID 23770000)
- ABCC2 (PMID 10691972)
- AR (PMID 19805354)
- CDH11 (PMID 18025290)
- ERCC1 (PMID 22228707)
- ESR1 (PMID 17891453)
- HDAC1 (PMID 23285096)
- HDAC3 (PMID 18676679)
- TYMS (PMID 17172411)

Trichostatin A results in decreased activity of protein:
- HDAC1, HDAC2, HDAC3 (PMID 15103026)
- MAPK1, MAPK3 (PMID 15179185)
- HDAC6 (PMID 15930892)
- HSF1 (PMID 34170685)
- KDM4A (PMID 15927959)
- RB1 (PMID 15494029)
- REST (PMID 16330548)

Trichostatin A results in increased activity of protein:
- ESRRA, ESRRG (PMID 11705994)
- APAF1 (PMID 20925046)
- CASP10 (PMID 30958996)
- CASP3 (PMID 26768552)
- CYP1A1 (PMID 15713371)
- DUSP1 (PMID 21911040)
- ELK1 (PMID 15103026)
- SP1 (PMID 16757381)

Trichostatin A affects the expression of protein:
- ATP5F1B, GSTP1, HSP90AA1, KRT8 (PMID 19294695)
- EGR1, SP1 (PMID 18801729)
- CDKN1A (PMID 26559563)
- IKZF3 (PMID 18206652)
- TERT (PMID 16051188)

Trichostatin A results in increased acetylation of protein:
- PARP1, XRCC5, XRCC6 (PMID 27064363)
- APEX1 (PMID 20856196)
- H3-4 (PMID 15959780)
- H4C16 (PMID 16009488)
- NABP2 (PMID 26170237)
- NR1I2 (PMID 26883953)

Trichostatin A results in increased expression of mRNA alternative form:
- CXADR (PMID 18618240)
- NR3C1 (PMID 17498915)
- PGR (PMID 16024066)
- TP63 (PMID 20043870)

Trichostatin A affects the localization of protein:
- EP300, KAT2B (PMID 15647279)
- NR1I2 (PMID 26883953)
- NR4A1 (PMID 21319187)

Trichostatin A results in increased cleavage of protein:
- CASP3 (PMID 19887557)
- MAP1LC3B (PMID 20543569)
- PARP1 (PMID 17431121)

Trichostatin A results in increased expression of protein modified form:
- CASP3, PARP1 (PMID 23770000)
- MAP1LC3B (PMID 20962572)

Trichostatin A results in decreased methylation of promoter:
- CLDN6, CLDN9 (PMID 18661270)
- ESR2 (PMID 19331143)

Trichostatin A results in decreased acetylation of protein:
- CXCL14, CXCL5 (PMID 20562917)

Trichostatin A results in increased phosphorylation of protein:
- MAPK1, MAPK3 (PMID 23073524)

Trichostatin A results in decreased ubiquitination of protein:
- NABP2 (PMID 26170237)
- NR1I2 (PMID 26883953)

Trichostatin A results in increased expression of protein alternative form:
- NR3C1 (PMID 17498915)
- PGR (PMID 16024066)

Trichostatin A results in increased degradation of protein:
- PARP1 (PMID 16010430)
- TYMS (PMID 17172411)

Trichostatin A results in decreased stability of mRNA:
- ESR1 (PMID 17891453)

Trichostatin A results in decreased methylation of protein:
- H3-4 (PMID 18291368)

Trichostatin A results in increased acetylation of:
- H3-4 (PMID 18676679)

Trichostatin A results in decreased expression of:
- LEPR (PMID 22560341)

Trichostatin A affects the localization of protein modified form:
- MAP1LC3B (PMID 20543569)

Trichostatin A results in decreased expression of mRNA alternative form:
- NR3C1 (PMID 17498915)

Trichostatin A results in decreased expression of protein alternative form:
- NR3C1 (PMID 17498915)

Trichostatin A affects the methylation of promoter:
- PYCARD (PMID 17471463)

Trichostatin A results in increased expression of:
- SHC1 (PMID 21778425)

Trichostatin A results in decreased expression of protein mutant form:
- TP53 (PMID 15179185)

Interactions in context:
- [NOG protein co-treated with trichostatin A co-treated with dorsomorphin co-treated with 4-(5-benzo(1,3)dioxol-5-yl-4-pyridin-2-yl-1H-imidazol-2-yl)benzamide] results in increased expression of AAK1 mRNA (PMID 27188386)
- [NOG protein co-treated with trichostatin A co-treated with dorsomorphin co-treated with 4-(5-benzo(1,3)dioxol-5-yl-4-pyridin-2-yl-1H-imidazol-2-yl)benzamide] results in increased expression of ABAT mRNA (PMID 27188386)
- [NOG protein co-treated with trichostatin A co-treated with dorsomorphin co-treated with 4-(5-benzo(1,3)dioxol-5-yl-4-pyridin-2-yl-1H-imidazol-2-yl)benzamide] results in decreased expression of ABCA5 mRNA (PMID 27188386)
- [[Decitabine co-treated with trichostatin A] affects the methylation of ABCB1 gene] which affects the expression of ABCB1 mRNA (PMID 18673531, 18673531)
- Decitabine promotes the reaction [trichostatin A results in increased expression of ABCB1 mRNA] (PMID 27570640)
- [trichostatin A affects the methylation of ABCB1 gene] which affects the expression of ABCB1 mRNA (PMID 18673531, 18673531)
- [NOG protein co-treated with trichostatin A co-treated with dorsomorphin co-treated with 4-(5-benzo(1,3)dioxol-5-yl-4-pyridin-2-yl-1H-imidazol-2-yl)benzamide] results in increased expression of ABCG2 mRNA (PMID 27188386)
- [NOG protein co-treated with trichostatin A co-treated with dorsomorphin co-treated with 4-(5-benzo(1,3)dioxol-5-yl-4-pyridin-2-yl-1H-imidazol-2-yl)benzamide] results in decreased expression of ABHD13 mRNA (PMID 27188386)
- [NOG protein co-treated with trichostatin A co-treated with dorsomorphin co-treated with 4-(5-benzo(1,3)dioxol-5-yl-4-pyridin-2-yl-1H-imidazol-2-yl)benzamide] results in decreased expression of ABHD6 mRNA (PMID 27188386)
- [NOG protein co-treated with trichostatin A co-treated with dorsomorphin co-treated with 4-(5-benzo(1,3)dioxol-5-yl-4-pyridin-2-yl-1H-imidazol-2-yl)benzamide] results in decreased expression of ABRAXAS1 mRNA (PMID 27188386)
- [NOG protein co-treated with trichostatin A co-treated with dorsomorphin co-treated with 4-(5-benzo(1,3)dioxol-5-yl-4-pyridin-2-yl-1H-imidazol-2-yl)benzamide] results in decreased expression of ABTB3 mRNA (PMID 27188386)
- [NOG protein co-treated with trichostatin A co-treated with dorsomorphin co-treated with 4-(5-benzo(1,3)dioxol-5-yl-4-pyridin-2-yl-1H-imidazol-2-yl)benzamide] results in increased expression of ACKR3 mRNA (PMID 27188386)
- [NOG protein co-treated with trichostatin A co-treated with dorsomorphin co-treated with 4-(5-benzo(1,3)dioxol-5-yl-4-pyridin-2-yl-1H-imidazol-2-yl)benzamide] results in increased expression of ACOX1 mRNA (PMID 27188386)
- [NOG protein co-treated with trichostatin A co-treated with dorsomorphin co-treated with 4-(5-benzo(1,3)dioxol-5-yl-4-pyridin-2-yl-1H-imidazol-2-yl)benzamide] results in increased expression of ACSL4 mRNA (PMID 27188386)
- [NOG protein co-treated with trichostatin A co-treated with dorsomorphin co-treated with 4-(5-benzo(1,3)dioxol-5-yl-4-pyridin-2-yl-1H-imidazol-2-yl)benzamide] results in increased expression of ACSM3 mRNA (PMID 27188386)
- [NOG protein co-treated with trichostatin A co-treated with dorsomorphin co-treated with 4-(5-benzo(1,3)dioxol-5-yl-4-pyridin-2-yl-1H-imidazol-2-yl)benzamide] results in increased expression of ACTA2 mRNA (PMID 27188386)
- [NOG protein co-treated with trichostatin A co-treated with dorsomorphin co-treated with 4-(5-benzo(1,3)dioxol-5-yl-4-pyridin-2-yl-1H-imidazol-2-yl)benzamide] results in decreased expression of ACTN3 mRNA (PMID 27188386)
- [NOG protein co-treated with trichostatin A co-treated with dorsomorphin co-treated with 4-(5-benzo(1,3)dioxol-5-yl-4-pyridin-2-yl-1H-imidazol-2-yl)benzamide] results in decreased expression of ADA mRNA (PMID 27188386)
- [NOG protein co-treated with trichostatin A co-treated with dorsomorphin co-treated with 4-(5-benzo(1,3)dioxol-5-yl-4-pyridin-2-yl-1H-imidazol-2-yl)benzamide] affects the expression of ADAM12 mRNA (PMID 27188386)
- [NOG protein co-treated with trichostatin A co-treated with dorsomorphin co-treated with 4-(5-benzo(1,3)dioxol-5-yl-4-pyridin-2-yl-1H-imidazol-2-yl)benzamide] results in increased expression of ADAMTS1 mRNA (PMID 27188386)
- [NOG protein co-treated with trichostatin A co-treated with dorsomorphin co-treated with 4-(5-benzo(1,3)dioxol-5-yl-4-pyridin-2-yl-1H-imidazol-2-yl)benzamide] results in increased expression of ADAMTS15 mRNA (PMID 27188386)
- [NOG protein co-treated with trichostatin A co-treated with dorsomorphin co-treated with 4-(5-benzo(1,3)dioxol-5-yl-4-pyridin-2-yl-1H-imidazol-2-yl)benzamide] results in increased expression of ADAMTS17 mRNA (PMID 27188386)
- [NOG protein co-treated with trichostatin A co-treated with dorsomorphin co-treated with 4-(5-benzo(1,3)dioxol-5-yl-4-pyridin-2-yl-1H-imidazol-2-yl)benzamide] results in increased expression of ADAMTS19 mRNA (PMID 27188386)
- [NOG protein co-treated with trichostatin A co-treated with dorsomorphin co-treated with 4-(5-benzo(1,3)dioxol-5-yl-4-pyridin-2-yl-1H-imidazol-2-yl)benzamide] results in increased expression of ADAMTS3 mRNA (PMID 27188386)
- [NOG protein co-treated with trichostatin A co-treated with dorsomorphin co-treated with 4-(5-benzo(1,3)dioxol-5-yl-4-pyridin-2-yl-1H-imidazol-2-yl)benzamide] results in decreased expression of ADAMTS9 mRNA (PMID 27188386)
- [NOG protein co-treated with trichostatin A co-treated with dorsomorphin co-treated with 4-(5-benzo(1,3)dioxol-5-yl-4-pyridin-2-yl-1H-imidazol-2-yl)benzamide] results in increased expression of ADCY9 mRNA (PMID 27188386)
- [NOG protein co-treated with trichostatin A co-treated with dorsomorphin co-treated with 4-(5-benzo(1,3)dioxol-5-yl-4-pyridin-2-yl-1H-imidazol-2-yl)benzamide] results in increased expression of ADGRG6 mRNA (PMID 27188386)
- [NOG protein co-treated with trichostatin A co-treated with dorsomorphin co-treated with 4-(5-benzo(1,3)dioxol-5-yl-4-pyridin-2-yl-1H-imidazol-2-yl)benzamide] results in decreased expression of ADGRL3 mRNA (PMID 27188386)
- trichostatin A inhibits the reaction [Nickel affects the expression of ADK mRNA] (PMID 14575637)
- [NOG protein co-treated with trichostatin A co-treated with dorsomorphin co-treated with 4-(5-benzo(1,3)dioxol-5-yl-4-pyridin-2-yl-1H-imidazol-2-yl)benzamide] results in decreased expression of ADSS2 mRNA (PMID 27188386)
- [NOG protein co-treated with trichostatin A co-treated with dorsomorphin co-treated with 4-(5-benzo(1,3)dioxol-5-yl-4-pyridin-2-yl-1H-imidazol-2-yl)benzamide] results in increased expression of AFAP1 mRNA (PMID 27188386)
- [NOG protein co-treated with trichostatin A co-treated with dorsomorphin co-treated with 4-(5-benzo(1,3)dioxol-5-yl-4-pyridin-2-yl-1H-imidazol-2-yl)benzamide] results in decreased expression of AFDN mRNA (PMID 27188386)
- [NOG protein co-treated with trichostatin A co-treated with dorsomorphin co-treated with 4-(5-benzo(1,3)dioxol-5-yl-4-pyridin-2-yl-1H-imidazol-2-yl)benzamide] results in decreased expression of AFDN-DT mRNA (PMID 27188386)
- [NOG protein co-treated with trichostatin A co-treated with dorsomorphin co-treated with 4-(5-benzo(1,3)dioxol-5-yl-4-pyridin-2-yl-1H-imidazol-2-yl)benzamide] results in increased expression of AFF4 mRNA (PMID 27188386)
- [NOG protein co-treated with trichostatin A co-treated with dorsomorphin co-treated with 4-(5-benzo(1,3)dioxol-5-yl-4-pyridin-2-yl-1H-imidazol-2-yl)benzamide] results in decreased expression of AGBL1 mRNA (PMID 27188386)
- [NOG protein co-treated with trichostatin A co-treated with dorsomorphin co-treated with 4-(5-benzo(1,3)dioxol-5-yl-4-pyridin-2-yl-1H-imidazol-2-yl)benzamide] results in decreased expression of AGBL2 mRNA (PMID 27188386)
- [NOG protein co-treated with trichostatin A co-treated with dorsomorphin co-treated with 4-(5-benzo(1,3)dioxol-5-yl-4-pyridin-2-yl-1H-imidazol-2-yl)benzamide] results in decreased expression of AGBL3 mRNA (PMID 27188386)
- [NOG protein co-treated with trichostatin A co-treated with dorsomorphin co-treated with 4-(5-benzo(1,3)dioxol-5-yl-4-pyridin-2-yl-1H-imidazol-2-yl)benzamide] results in increased expression of AGPAT3 mRNA (PMID 27188386)
- [NOG protein co-treated with trichostatin A co-treated with dorsomorphin co-treated with 4-(5-benzo(1,3)dioxol-5-yl-4-pyridin-2-yl-1H-imidazol-2-yl)benzamide] results in increased expression of AHNAK mRNA (PMID 27188386)
- [Tetrachlorodibenzodioxin co-treated with trichostatin A] results in increased expression of AHR mRNA (PMID 37217010)
- [NOG protein co-treated with trichostatin A co-treated with dorsomorphin co-treated with 4-(5-benzo(1,3)dioxol-5-yl-4-pyridin-2-yl-1H-imidazol-2-yl)benzamide] results in decreased expression of AHSA2P mRNA (PMID 27188386)
- [perifosine co-treated with trichostatin A] results in increased secretion of AIFM1 protein (PMID 15781658)
- [Vorinostat co-treated with trichostatin A] affects the localization of AIFM1 protein (PMID 16026644)
- [NOG protein co-treated with trichostatin A co-treated with dorsomorphin co-treated with 4-(5-benzo(1,3)dioxol-5-yl-4-pyridin-2-yl-1H-imidazol-2-yl)benzamide] results in decreased expression of AIG1 mRNA (PMID 27188386)
- [NOG protein co-treated with trichostatin A co-treated with dorsomorphin co-treated with 4-(5-benzo(1,3)dioxol-5-yl-4-pyridin-2-yl-1H-imidazol-2-yl)benzamide] results in decreased expression of AJUBA mRNA (PMID 27188386)
- [NOG protein co-treated with trichostatin A co-treated with dorsomorphin co-treated with 4-(5-benzo(1,3)dioxol-5-yl-4-pyridin-2-yl-1H-imidazol-2-yl)benzamide] results in increased expression of AK2 mRNA (PMID 27188386)
- [[Decitabine co-treated with trichostatin A] affects the methylation of AKAP12 promoter] which affects the expression of AKAP12 mRNA (PMID 18803327, 18803327)
- [NOG protein co-treated with trichostatin A co-treated with dorsomorphin co-treated with 4-(5-benzo(1,3)dioxol-5-yl-4-pyridin-2-yl-1H-imidazol-2-yl)benzamide] results in decreased expression of AKAP12 mRNA (PMID 27188386)
- [NOG protein co-treated with trichostatin A co-treated with dorsomorphin co-treated with 4-(5-benzo(1,3)dioxol-5-yl-4-pyridin-2-yl-1H-imidazol-2-yl)benzamide] results in decreased expression of AKAP9 mRNA (PMID 27188386)
- [NOG protein co-treated with trichostatin A co-treated with dorsomorphin co-treated with 4-(5-benzo(1,3)dioxol-5-yl-4-pyridin-2-yl-1H-imidazol-2-yl)benzamide] results in increased expression of AKR1C1 mRNA (PMID 27188386)
- [NOG protein co-treated with trichostatin A co-treated with dorsomorphin co-treated with 4-(5-benzo(1,3)dioxol-5-yl-4-pyridin-2-yl-1H-imidazol-2-yl)benzamide] results in increased expression of AKR1C2 mRNA (PMID 27188386)
- AKT1 protein modified form inhibits the reaction [trichostatin A inhibits the reaction [Oxygen deficiency results in increased expression of MMP2 mRNA]] (PMID 26509796)
- AKT1 protein modified form inhibits the reaction [trichostatin A inhibits the reaction [Oxygen deficiency results in increased expression of MMP9 mRNA]] (PMID 26509796)
- AKT1 protein modified form results in decreased activity of [perifosine co-treated with trichostatin A] (PMID 15781658)
- [perifosine co-treated with trichostatin A] results in decreased activity of AKT1 protein (PMID 15781658)
- trichostatin A inhibits the reaction [Oxygen deficiency results in increased phosphorylation of AKT1 protein] (PMID 26509796)
- [NOG protein co-treated with trichostatin A co-treated with dorsomorphin co-treated with 4-(5-benzo(1,3)dioxol-5-yl-4-pyridin-2-yl-1H-imidazol-2-yl)benzamide] results in decreased expression of AKT3 mRNA (PMID 27188386)
- [NOG protein co-treated with trichostatin A co-treated with dorsomorphin co-treated with 4-(5-benzo(1,3)dioxol-5-yl-4-pyridin-2-yl-1H-imidazol-2-yl)benzamide] results in decreased expression of ALAD mRNA (PMID 27188386)
- [NOG protein co-treated with trichostatin A co-treated with dorsomorphin co-treated with 4-(5-benzo(1,3)dioxol-5-yl-4-pyridin-2-yl-1H-imidazol-2-yl)benzamide] results in increased expression of ALCAM mRNA (PMID 27188386)
- [NOG protein co-treated with trichostatin A co-treated with dorsomorphin co-treated with 4-(5-benzo(1,3)dioxol-5-yl-4-pyridin-2-yl-1H-imidazol-2-yl)benzamide] results in increased expression of ALDH1A3 mRNA (PMID 27188386)
